Sgpl1 (MGI:MGI:1261415)
Organism: Mus musculus
Type: Gene Ontology causal activity model

Annotated activities:
- Sgpl1 acts causally upstream of or within platelet-derived growth factor receptor signaling pathway [PMID 17143286]
- Sgpl1 acts causally upstream of or within fibroblast migration [PMID 17143286]
- Sgpl1 acts causally upstream of or within female gonad development [PMID 19056881]
- Sgpl1 acts causally upstream of or within post-embryonic development [PMID 17143286]
- Sgpl1 acts causally upstream of or within skeletal system morphogenesis [PMID 17143286]
- Sgpl1 acts causally upstream of or within face morphogenesis [PMID 17143286]
- Sgpl1 acts causally upstream of or within hemopoiesis [PMID 17143286]
- Sgpl1 acts causally upstream of or within kidney development (results in development of metanephros) [PMID 17143286]
- Sgpl1 acts causally upstream of or within luteinization [PMID 19056881]
- Sgpl1 acts causally upstream of or within estrogen metabolic process [PMID 19056881]
- Sgpl1 acts causally upstream of or within spermatogenesis [PMID 19056881]
- Sgpl1 acts causally upstream of or within excretion [PMID 17143286]
- Sgpl1 acts causally upstream of or within vasculogenesis [PMID 17143286]
- Sgpl1 acts causally upstream of or within regulation of multicellular organism growth [PMID 17143286]
- Sgpl1 acts causally upstream of or within roof of mouth development [PMID 17143286]
- Sgpl1 acts causally upstream of or within Leydig cell differentiation [PMID 19056881]
- Sgpl1 acts causally upstream of or within androgen metabolic process [PMID 19056881]